Cofactors RiboflavinMetabolism in an unnamed organism
Subsystem of plata_orig_xml (BioModels MODEL2408040005), a genome-scale metabolic model of an unnamed organism. It holds 5 reactions and 6 genes.

1. Thiamin phosphatase (THMP), EC 3.1.3.2
   H2O + Thiamin_monophosphate => Phosphate + Thiamin  (cytoplasm)
   Genes: PF07_0059

2. Acidphosphatase (THMDP), EC 3.1.3.2
   2 H2O + Thiamine_diphosphate => H + 2 Phosphate + Thiamin  (cytoplasm)

3. riboflavin kinase (RBFK), EC 2.7.1.26
   ATP + Riboflavin => ADP + FMN + H  (cytoplasm)
   Genes: MAL13P1_292

4. ACP1, EC 3.1.3.2
   FMN + H2O => Phosphate + Riboflavin  (cytoplasm)
   Genes: (PFI0880c) or (PF14_0282) or (PF14_0036)

5. FMN adenylyltransferase (FMNAT), EC 2.7.7.2
   ATP + FMN + H => FAD + Diphosphate  (cytoplasm)
   Genes: PF10_0147

Genes: MAL13P1_292, PFI0880c, PF14_0282, PF14_0036, PF07_0059, PF10_0147